Relations of Homo sapiens PLAU in Comparative Toxicogenomics Database, through Pathway Commons
Pathway Commons computed the links between genes from records about chemicals. Many just mean that two genes share a chemical or a treatment in the cited papers.

PLAU changes the state of PLG [PMID 1829461, 2521625, 2935528, 3813534, 4263615, 6891264 and 4 more].
PLAU has its expression controlled by CD44 [PMID 12402308]; EGF; ESR1 [PMID 19059307]; ESR2 [PMID 20404318]; GH1 [PMID 23851143]; INS [PMID 28628672]; NAT10 [PMID 35877022]; NOG [PMID 27188386]; PTHLH [PMID 12724357]; TGFB1 [PMID 30165855]; TNF; TNFSF10 [PMID 18226269].
PLAU has its state changed by ABCC1 [PMID 12018890, 15962302, 23052202]; AQP9 [PMID 15336539, 15962302, 16968895, 19100828, 23563754, 25953102]; CES2 [PMID 11716702, 12171891, 15592324, 16203781, 16271446, 36191607]; CSF3 [PMID 15962302, 22940758]; SLC2A1 [PMID 15962302, 17064664].
PLAU is affected by (+)-catechin [PMID 11236827, 17478321]; (-)-epigallocatechin 3-gallate [PMID 16084531]; 17beta-estradiol [PMID 14699072, 17404688, 20404318, 20660070, 23019147, 25321415 and 1 more]; 2,3,7,8-tetrachlorodibenzodioxine [PMID 20106945, 21041162, 21632981, 26238291, 27562557, 34747641]; 2-palmitoylglycerol [PMID 37199045]; 3,3',4,4',5-pentachlorobiphenyl [PMID 35618242]; 3,3'-diindolylmethane [PMID 18025290]; 3-isobutyl-1-methyl-7H-xanthine [PMID 28628672]; 3-methylcholanthrene [PMID 16619036]; 5-aza-2'-deoxycytidine [PMID 16367923, 18025290, 18320071, 21167264, 23300844]; 5-fluorouracil [PMID 16584549, 24737281]; 7,12-dimethyltetraphene [PMID 21527772]; Arsenic [PMID 28793237]; Arsenic Trioxide [PMID 15962302, 20458559, 21969006, 23851143, 27039805]; Bardoxolone methyl [PMID 35724838]; Copper [PMID 30911355]; Dasatinib [PMID 20579391]; Gamabufogenin [PMID 31610157]; Genipin [PMID 29630948]; Glucose [PMID 31655124]; Hispolon [PMID 27037602]; LY294002 [PMID 27037602]; Lactic Acid [PMID 30851411]; Licochalcone A [PMID 30187994]; N(alpha)-methyl-L-tryptophan [PMID 31054353].
PLAU is affected by N-acetyl-L-cysteine [PMID 15962302, 16084531]; N-nitrosodiethylamine [PMID 21527772]; N-tosyl-L-phenylalanyl chloromethyl ketone [PMID 10467400]; Nicotine [PMID 20061081, 23825647]; Phytolaccoside E [PMID 36460195]; Resveratrol [PMID 11236827, 22199285, 23127547, 23437203, 25605016, 26537190]; S-(1,2-dichlorovinyl)-L-cysteine [PMID 33725128]; SB-202190 [PMID 15557793]; Trolox [PMID 25790727]; U0126 [PMID 15557793, 21167264]; Vanadium [PMID 19000753]; Zinc deficiency [PMID 18593933]; actinomycin D [PMID 11236827, 21527772]; aflatoxin B1 [PMID 21527772]; all-trans-retinoic acid [PMID 23724009, 23830798, 33167477]; allyl isothiocyanate [PMID 37318315]; amiloride [PMID 3106085, 8921802, 11454671, 14511379, 14644129, 16430655 and 2 more]; andrographolide [PMID 35724838]; anethole [PMID 21212515]; anthra[1,9-cd]pyrazol-6(2H)-one [PMID 19874453, 23437203]; aripiprazole [PMID 31476115]; aristolochic acid A [PMID 33212167]; atorvastatin [PMID 16410222]; avobenzone [PMID 31016361]; baicalein [PMID 21803068].
PLAU is affected by belinostat [PMID 26272509, 27188386]; benomyl [PMID 25530041]; benzo[a]pyrene [PMID 20106945, 21632981, 22228805, 22316170, 22610609, 26238291 and 2 more]; beta-naphthoflavone [PMID 32151702]; bis(2-ethylhexyl) phthalate [PMID 31163220]; bisdemethoxycurcumin [PMID 18495463]; bisphenol A [PMID 25181051, 27685785, 28628672, 29275510, 30816183, 30951980 and 2 more]; bisphenol F [PMID 28628672]; butan-1-ol [PMID 29432896]; capsaicin [PMID 21310942]; carbamazepine [PMID 25979313]; carbendazim [PMID 25530041]; chelator [PMID 30911355]; chloropicrin [PMID 26352163]; chrysin [PMID 30578657]; cinnamaldehyde [PMID 28258635]; cisplatin [PMID 23300844, 27594783]; cobalt dichloride [PMID 19376846]; copper(II) sulfate [PMID 19549813]; crocidolite asbestos [PMID 9853007, 18687144, 23634900, 25351596]; curcumin [PMID 18025290, 18226269, 18495463]; cyclophosphamide [PMID 21527772]; demethoxycurcumin [PMID 18495463]; desferrioxamine B [PMID 17571974]; dexamethasone [PMID 10455257, 10467400, 25047013, 28628672].
PLAU is affected by dieckol [PMID 31291034]; dimethylarsinic acid [PMID 28793237]; dinophysistoxin 1 [PMID 28939011]; dioxygen [PMID 29630948]; dorsomorphin [PMID 27188386]; doxorubicin [PMID 12908082, 15557793, 20211217]; entinostat [PMID 27188386]; ethanol [PMID 29432896]; etoposide [PMID 21527772]; flavonol [PMID 27600294]; folic acid [PMID 16361273]; gefitinib [PMID 23127547]; geldanamycin [PMID 12724357]; gemcitabine [PMID 17039268]; genistein [PMID 18025290, 23019147]; graphene oxide [PMID 33219560, 33219568]; heparin [PMID 26476401]; hyaluronic acid [PMID 12402308]; ibuprofen [PMID 16340751]; indole-3-methanol [PMID 18025290]; indometacin [PMID 16984733, 28628672]; irinotecan [PMID 36191607]; iron(III) nitrilotriacetate [PMID 17571974]; leflunomide [PMID 28988120]; lipopolysaccharide [PMID 18192897, 28070326].
PLAU is affected by lithium chloride [PMID 15711924, 23527032]; lysophosphatidic acid [PMID 23127547]; malathion [PMID 32069766]; medroxyprogesterone acetate [PMID 20843944]; methotrexate [PMID 21678067, 24449571]; methylarsonous acid [PMID 22108045]; methylmercury chloride [PMID 28001369]; myclobutanil [PMID 25461557]; nickel atom [PMID 25583101]; nickel sulfate [PMID 18832182]; nonanedioic acid [PMID 8635147]; notoginsenoside R1 [PMID 9220151]; oleanolic acid [PMID 36191607]; ozone [PMID 16716893, 31476115]; panobinostat [PMID 26272509, 27188386]; phenylmercury acetate [PMID 26272509, 27188386]; phorbol 13-acetate 12-myristate [PMID 15962302]; poly(ethylene glycol) [PMID 24888373]; potassium chromate [PMID 22714537]; progesterone [PMID 17404688, 18070364, 20660070]; propanal [PMID 26079696]; pyrrolidine dithiocarbamate [PMID 16340751]; quercetin [PMID 11236827, 12724357, 17478321, 21308698, 23645742]; raloxifene hydrochloride [PMID 16277677, 19059307]; silibinin [PMID 21969006].
PLAU is affected by silicon dioxide [PMID 19073995, 25351596, 25895662, 29203145, 34766707]; sodium arsenite [PMID 12016162, 21167264, 25493608, 29301061]; sodium dichromate [PMID 10438662, 17685462]; sorafenib [PMID 30187994]; succimer [PMID 26378955]; sulforaphane [PMID 35724838]; sulindac sulfide [PMID 15767558]; sunitinib [PMID 31533062]; tamoxifen [PMID 19059307]; tebuconazole [PMID 26852204]; temozolomide [PMID 31758290]; trichostatin A [PMID 24935251, 26272509, 27188386]; triclosan [PMID 19874453]; troglitazone [PMID 19140230]; ursolic acid [PMID 36191607]; valproic acid [PMID 24383497, 25979313, 28001369, 29154799]; vorinostat [PMID 26272509, 27188386]; zoledronic acid [PMID 20977926].
PLAU is in a complex with SP1.